BICDL1 (Homo sapiens): relations recorded in Comparative Toxicogenomics Database
Pathway Commons computed the links between genes from records about chemicals. Many just mean that two genes share a chemical or a treatment in the cited papers.

BICDL1 has its expression controlled by NOG [PMID 27188386].
BICDL1 is affected by 17beta-estradiol [PMID 19167446]; Copper [PMID 31162603]; Lactic Acid [PMID 30851411]; Selenium [PMID 19244175]; benzo[e]pyrene [PMID 30157460]; bisphenol A [PMID 30903817, 31601247]; cadmium atom [PMID 35301059]; calcitriol [PMID 21592394]; chelator [PMID 31162603]; cisplatin [PMID 27392435]; dorsomorphin [PMID 27188386]; fonofos [PMID 22847954]; leflunomide [PMID 28988120]; mercury dichloride [PMID 27188386]; methapyrilene [PMID 30157460]; methyl methanesulfonate [PMID 23649840]; parathion [PMID 22847954]; sodium arsenite [PMID 34032870]; sunitinib [PMID 31533062]; terbufos [PMID 22847954]; testosterone [PMID 21592394]; titanium dioxide [PMID 34973136]; triclosan [PMID 30510588]; valproic acid [PMID 19101580, 23179753, 26272509, 27188386]; zoledronic acid [PMID 20977926].